EC 1.2.1.B29: formate dehydrogenase (NADP+, ferredoxin) (BRENDA)
Reaction: 2 formate + NADP+ + 2 oxidized ferredoxin [iron-sulfur] cluster = 2 CO2 + NADPH + H+ + 2 reduced ferredoxin [iron-sulfur] cluster
Class: Oxidoreductases > Acting on the aldehyde or oxo group of donors > With NAD+ or NADP+ as acceptor
Synonyms: electron-bifurcating [FeFe]-hydrogenase

Protein:
- hytA (S5Z061), fdhF (S5YUC5) (S5Z061: [FeFe]-hydrogenase subunit HytA, S5YUC5: formate dehydrogenase subunit FdhA); Clostridium autoethanogenum, Clostridium autoethanogenum DSM 10061 [Wang 2013]

Substrates and products:
- 2 CO2 + NADPH + H+ + 2 reduced ferredoxin [iron-sulfur] cluster <=> 2 formate + NADP+ + 2 oxidized ferredoxin [iron-sulfur] cluster; Clostridium autoethanogenum, Clostridium autoethanogenum DSM 10061 [Wang 2013]
- 2 formate + NAD+ + 2 oxidized ferredoxin [iron-sulfur] cluster <=> 2 CO2 + NADH + H+ + 2 reduced ferredoxin [iron-sulfur] cluster; Clostridium autoethanogenum, Clostridium autoethanogenum DSM 10061 [Wang 2013]
- 2 formate + NADP+ + 2 oxidized ferredoxin [iron-sulfur] cluster <=> 2 CO2 + NADPH + H+ + 2 reduced ferredoxin [iron-sulfur] cluster; Clostridium autoethanogenum, Clostridium autoethanogenum DSM 10061 [Wang 2013]
- H2 + NADP+ + 2 oxidized ferredoxin [iron-sulfur] cluster <=> NADPH + 3 H+ + 2 reduced ferredoxin [iron-sulfur] cluster; Clostridium autoethanogenum, Clostridium autoethanogenum DSM 10061 [Wang 2013]
- H2 + NADP+ + 2 oxidized methyl viologen <=> ? + NADPH + H+ + 2 reduced methyl viologen; Clostridium autoethanogenum, Clostridium autoethanogenum DSM 10061 [Wang 2013]
- NADPH + 3 H+ + 2 reduced ferredoxin [iron-sulfur] cluster <=> H2 + NADP+ + 2 oxidized ferredoxin [iron-sulfur] cluster; Clostridium autoethanogenum [Wang 2013]

Cofactors:
- NADH (Km value is above 1 mM, NADPH is preferred over NADH); Clostridium autoethanogenum [Wang 2013]
- NADPH (Km value is below 0.5 mM, NADPH is preferred over NADH); Clostridium autoethanogenum [Wang 2013]

KM:
- Km value of NADH is below 0.5 mM, of NADPH is above 1 mM; Clostridium autoethanogenum [Wang 2013]

Specific activity:
- 13 µmol/min/mg (substrate H2, pH 6.5, 37°C); Clostridium autoethanogenum [Wang 2013]
- 15.2 µmol/min/mg (substrate formate, pH 7.5, 37°C); Clostridium autoethanogenum [Wang 2013]
- 18000 µmol/min/mg (substrates H2 and methyl viologen, pH 7.5, 37°C); Clostridium autoethanogenum [Wang 2013]
- 26.5 µmol/min/mg (H2 formation reaction, pH 6.0, 37°C); Clostridium autoethanogenum [Wang 2013]
- 29.2 µmol/min/mg (substrate H2, pH 7.5, 37°C); Clostridium autoethanogenum [Wang 2013]
- 32 µmol/min/mg (substrate H2, pH 6.5, 37°C); Clostridium autoethanogenum [Wang 2013]
- 35 µmol/min/mg (formate formation, substrates CO2 and H2, pH 7.5, 37°C); Clostridium autoethanogenum [Wang 2013]
- 41 µmol/min/mg (formate formation, substrates CO2 and H2, pH 7.0, 37°C); Clostridium autoethanogenum [Wang 2013]
- 7 µmol/min/mg (formate formation reaction, pH 7.5, 37°C); Clostridium autoethanogenum [Wang 2013]
- 8.7 µmol/min/mg (H2 formation reaction, pH 7.5, 37°C); Clostridium autoethanogenum [Wang 2013]

Function:
- physiological function (the enzyme complex catalyzes both the reversible coupled reduction of ferredoxin and NADP+ with H2 or formate and the reversible formation of H2 and CO2 from formate. The complex has two functions in vivo, namely, to normally catalyze CO2 reduction to formate with NADPH and reduced ferredoxin in the Wood-Ljungdahl pathway and to catalyze H2 formation from NADPH and reduced ferredoxin when these redox mediators get too reduced during unbalanced growth on CO); Clostridium autoethanogenum [Wang 2013]

Localisation:
- cytoplasm (enzyme complex comprises 6% of the cytoplasmic proteins); Clostridium autoethanogenum [Wang 2013]

Subunits:
- purified complex is composed of seven different subunits. The 78.8-kDa subunit FdhA is a selenocysteine- and tungsten-containing formate dehydrogenase, the 65.5-kDa subunit HytB is an ironsulfur flavin mononucleotide protein harboring the NADP binding site, the 51.4-kDa subunit HytA is the [FeFe]-hydrogenase, and the 18.1-kDa HytC, 28.6-kDa HytD, 19.9-kDa HytE1, and 20.1-kDa HytE2 subunits are iron-sulfur proteins; Clostridium autoethanogenum [Wang 2013]

pH optimum:
- 6 (H2 formation from NADPH and reduced ferredoxin); Clostridium autoethanogenum [Wang 2013]
- 6 (H2 formation from formate); Clostridium autoethanogenum [Wang 2013]
- 6.5 (NADP and ferredoxin reduction with H2); Clostridium autoethanogenum [Wang 2013]
- 7 (CO2 reduction with H2 to formate); Clostridium autoethanogenum [Wang 2013]
- 7.5 (NADP and ferredoxin reduction with formate at pH 7.5); Clostridium autoethanogenum [Wang 2013]

Temperature optimum:
- 37 °C (assay at); Clostridium autoethanogenum [Wang 2013]

Oxidation stability:
- the enzyme is rapidly inactivated in the presence of only trace amounts of O2, and it loses activity upon dilution to much below 1 mg/ml even under strictly anoxic conditions; Clostridium autoethanogenum [Wang 2013]

Names used:
- electron-bifurcating [FeFe]-hydrogenase; Clostridium autoethanogenum [Wang 2013]

References:
[Wang 2013] Wang, S.; Huang, H.; Kahnt, H.; Mueller, A.; Köpke, M.; Thauer, R. NADP-specific electron-bifurcating [FeFe]-hydrogenase in a functional complex with formate dehydrogenase in Clostridium autoethanogenum grown on CO (2013), J. Bacteriol., 195, 4373-4386.